R3HDM1: innate immunity interactions
Curated in InnateDB. Organism: Homo sapiens.

- R3HDM1 interacts with CREB1 (physical association; R3HDM1 dna). chromatin immunoprecipitation array, lymphocyte, chronic myeloid leukemia cell line, PMID 18160048